CORVET complex
Homo sapiens, CORUM

Synonyms: Class C core vacuole/endosome tethering complex; Endosomal tethering complex CORVET
Functions: CORVET complex; endosomal vesicle fusion; vesicle tethering
Disease: Missense mutations in the gene VPS11 are associated with hypomyelination and developmental delay (PMID:26307567).
Cell line: MelJuSo cell
Purification: coimmunoprecipitation
Reference: PMID 26463206

Subunits (6):
- VPS11 (VPS11 core subunit of CORVET and HOPS complexes): Vacuolar protein sorting-associated protein 11 homolog
- VPS16 (VPS16 core subunit of CORVET and HOPS complexes): Vacuolar protein sorting-associated protein 16 homolog
- TGFBRAP1 (transforming growth factor beta receptor associated protein 1): Transforming growth factor-beta receptor-associated protein 1
- VPS8 (VPS8 subunit of CORVET complex): Vacuolar protein sorting-associated protein 8 homolog
- VPS33A (VPS33A core subunit of CORVET and HOPS complexes): Vacuolar protein sorting-associated protein 33A
- VPS18 (VPS18 core subunit of CORVET and HOPS complexes): Vacuolar protein sorting-associated protein 18 homolog
